MIR448 (Homo sapiens): relations recorded in Comparative Toxicogenomics Database
Gene-to-gene relations here were derived automatically, often by joining two papers through a shared chemical. They need not mean that one gene acts on the other.

MIR448 has its expression controlled by SOD1 [PMID 27629361].
MIR448 is affected by progesterone [PMID 22950660]; streptozocin.